MNXR130151: streptopain

Reaction: 2-Aminobenzoyl-AIK (MNXM162797) + VG-3-nitrotyrosine (MNXM169411) = 2-Aminobenzoyl-AIKVG-3-nitrotyrosine (MNXM165692) + H2O (WATER)
Not balanced or not checked.
Compounds:
- 2-Aminobenzoyl-AIK (MNXM162797; sabiorkM:26026)
- VG-3-nitrotyrosine (MNXM169411; sabiorkM:26069)
- 2-Aminobenzoyl-AIKVG-3-nitrotyrosine (MNXM165692; sabiorkM:26070)
- H2O (WATER; mnx:WATER), H2O, charge 0, SMILES [H]O[H]
EC numbers: 3.4.22.10 (streptopain)

The same reaction in each source database:
- SABIO-RK 10914: H2O + 2-Aminobenzoyl-AIKVG-3-nitrotyrosine = 2-Aminobenzoyl-AIK + VG-3-nitrotyrosine
